Pathway figure: Previous studies of cylindrocyclophane biosynthesis by Bobzin and Moore
Paper: Using Chemical Knowledge to Uncover New Biological Function: Discovery of the Cylindrocyclophane Biosynthetic Pathway. Hitomi Nakamura, et al. Synlett. ;24(12):1464-1470. PMC6853628, SF3

Caption: Previous studies of cylindrocyclophane biosynthesis by Bobzin and Moore. A. Feeding experiments with isotopically labeled sodium acetate reveal the polyketide origin of the natural products. B. Biosynthetic hypothesis for macrocycle formation.
